Type: protein
Organism: Homo sapiens

Curated causal relations that act on it:
- MAPKAPK2 (MAP kinase-activated protein kinase 2) up-regulates the activity of [this protein] by phosphorylation at Ser13 (RSFHRSLsSSLQAPV).
  Evidence (PMID 20724476; in vitro): P38 phosphorylates the type II keratin, K8 at Ser73, whereas MK2 phosphorylates the binding partners K18 at Ser52 and K20 at Ser13.
- p38 (protein family: MAPK13, MAPK12, MAPK11, MAPK14) up-regulates the activity of [this protein] by phosphorylation at Ser13 (RSFHRSLsSSLQAPV).
  Evidence (PMID 20724476; in vitro): P38 phosphorylates the type II keratin, K8 at Ser73, whereas MK2 phosphorylates the binding partners K18 at Ser52 and K20 at Ser13.

Regulated entity: KRT20
Identifier: P35900
Protein name: Keratin, type I cytoskeletal 20